Organism: Oryza sativa

Steps (the source gives no order; links and order are inferred where one step's product is used by another):

(1) Activation of CDK-activating kinase
Equation: CAK (CDKD-1) + CycH-1 (CYCH1-1) -> CAK:CycH-1
Compartment: nucleoplasm
Kinase activities of R2 (CAK) on CDKs and the carboxy-terminal domain (CTD) of the largest subunit of RNA polymerase II is elevated by binding to Os;CycH;1. Thus, cyclin H is a regulatory subunit of CAK, which positively controls CDK- and CTD-kinase activities.
Where:
  CAK:CycH-1 = complex of CAK (CDKD-1), CycH-1 (CYCH1-1)
References, PMID: 11029700
Followed by: step 3

(2) Formation of partially active CDKA:CycD complex
Equation: CDKA + CycD -> CDKA:CycD
Compartment: nucleoplasm
Where:
  CDKA = any of CDKA-1, CDKA-2
  CycD = any of CycD2-1, CycD3-2, CycD4-1, CycD4-2
  CDKA:CycD = complex of CDKA, CycD
References, PMID: 11495789
Followed by: step 3, step 4

(3) Formation of active Phospho-CDKA:CycD complex
Equation: CDKA:CycD + ATP -> Phospho-CDKA:CycD + ADP
Compartment: nucleoplasm
Enzyme or catalyst: CAK:CycH-1, cyclin-dependent protein serine/threonine kinase activity (EC 2.7.11.22)
Activation of the CDKA:CycD complex requires dissociation of the CDK inhibitory protein (KRP/CKI) and phosphorylation of CDKA by the CDK-activating kinase (CAK).
Where:
  Phospho-CDKA:CycD = complex of CycD, Phospho-CDKA
  Phospho-CDKA = any of Phospho-CDKA-1, Phospho-CDKA-2
  Phospho-CDKA-1: with phosphorylated residue
  Phospho-CDKA-2: with phosphorylated residue
References, PMID: 11495789

(4) Inactivation of CDKA:CycD complex by binding of CDK inhibitors
Equation: KRP + CDKA:CycD -> CDKA:CycD:KRP
Compartment: nucleoplasm
Cip/Kip CDK inhibitor (CKI) proteins bind to CDKs and inhibit their activity.
Where:
  KRP = any of KRP1, KRP2, KRP3, KRP4, KRP5, KRP6
  CDKA:CycD:KRP = complex of KRP, CDKA:CycD
References, PMID: 19933315

Genes (14): CDKA-1, CDKA-2, CDKD-1, CYCD2-1, CYCD3-2, CYCD4-1, CYCD4-2, CYCH1-1, KRP1, KRP2, KRP3, KRP4, KRP5, KRP6

Name of the pathway: G1 phase
Plant Reactome R-OSA-9640760

Part of: Mitosis

In G1-phase of cell cycle, D-type cyclins are produced and associate with the A-type CDK to form CycD:CDKA complex. This complex can be inactivated by the binding of a CDK inhibitor (KRP/CKI). Full activation and stabilization of the CycD:CDKA complex requires phosphorylation of CDKA by a CDK-activating kinase (CAK).
References, PMID: 11029700, 22555815, 26459328, 9076986, 16435118, 17556508, 17443292, 17012406, 11826308, 19933315, 10802540, 11495789